MNXR157579: Galactolipid galactosyltransferase(20:5(5Z,8Z,11Z,14Z,17Z)/16:2(9Z,12Z))

Reaction: 1,2-Diacyl-sn-glycerol(20:5(5Z,8Z,11Z,14Z,17Z)/16:4(6Z,9Z,12Z,15Z)) (MNXM1091567) + Digalactosyl-diacylglycerol(20:5(5Z,8Z,11Z,14Z,17Z)/16:2(9Z,12Z)) (MNXM1092846) = 1,2-Diacyl-3-O-galactosyl-sn-glycerol(20:5(5Z,8Z,11Z,14Z,17Z)/16:2(9Z,12Z)) (MNXM1093379) + 1,2-Diacyl-3-O-galactosyl-sn-glycerol(20:5(5Z,8Z,11Z,14Z,17Z)/16:4(6Z,9Z,12Z,15Z)) (MNXM1093381)
Not balanced or not checked.

The same reaction in each source database:
- BiGG GGGT_EPA_HDDE_17_h (Galactolipid galactosyltransferase(20:5(5Z,8Z,11Z,14Z,17Z)/16:2(9Z,12Z))): Digalactosyl-diacylglycerol(20:5(5Z,8Z,11Z,14Z,17Z)/16:2(9Z,12Z)) + 1,2-Diacyl-sn-glycerol(20:5(5Z,8Z,11Z,14Z,17Z)/16:4(6Z,9Z,12Z,15Z)) = 1,2-Diacyl-3-O-galactosyl-sn-glycerol(20:5(5Z,8Z,11Z,14Z,17Z)/16:2(9Z,12Z)) + 1,2-Diacyl-3-O-galactosyl-sn-glycerol(20:5(5Z,8Z,11Z,14Z,17Z)/16:4(6Z,9Z,12Z,15Z))
